Relations of Homo sapiens ATP2B4 in HumanCyc, through Pathway Commons
Pathway Commons derived these pairs by rule from the database's reactions. Any PMIDs belong to those reactions, and may not test the pair.

ATP2B4 catalyses a step that follows the step catalysed by SLC24A1 [PMID 1309948, 2457808, 2844759, 5961668, 6218823, 8107964 and 56 more]; SLC8A3 [PMID 1309948, 1374913, 2457808, 2844759, 5961668, 6218823 and 54 more].
ATP2B4 catalyses a step that precedes the step catalysed by SLC24A1 [PMID 1309948, 2457808, 2844759, 5961668, 6218823, 8107964 and 56 more]; SLC8A3 [PMID 1309948, 1374913, 2457808, 2844759, 5961668, 6218823 and 54 more].
ATP2B4 controls transport of the chemical calcium(2+) [PMID 1309948, 2457808, 2844759, 5961668, 6218823, 7876199 and 51 more].